Curated chemical-gene interactions, Comparative Toxicogenomics Database
Organism: Homo sapiens

The compound results in decreased expression of mRNA:
- FGFR3, MMP1, MMP9 (PMID 38517198)

The compound results in decreased secretion of protein:
- IGF1, VEGFA (PMID 38517198)

The compound results in decreased expression of protein:
- VIM (PMID 38517198)

Interactions in context:
- the compound inhibits the reaction [FGFR3 protein results in increased expression of MMP1 mRNA] (PMID 38517198)
- the compound inhibits the reaction [FGFR3 protein results in increased expression of MMP9 mRNA] (PMID 38517198)
- the compound inhibits the reaction [FGFR3 protein results in increased expression of VEGFA mRNA] (PMID 38517198)
- the compound inhibits the reaction [FGFR3 protein results in increased expression of VIM mRNA] (PMID 38517198)
- the compound inhibits the reaction [FGFR3 protein results in increased expression of VIM protein] (PMID 38517198)
- the compound inhibits the reaction [FGFR3 protein results in increased phosphorylation of MAPK1 protein] (PMID 38517198)
- the compound inhibits the reaction [FGFR3 protein results in increased phosphorylation of MAPK3 protein] (PMID 38517198)
- the compound inhibits the reaction [FGFR3 protein results in increased secretion of IGF1 protein] (PMID 38517198)
- the compound inhibits the reaction [FGFR3 protein results in increased secretion of VEGFA protein] (PMID 38517198)

Effects on cell and tissue processes:
- the compound results in increased apoptotic process, in Lung, Cell Line, Tumor (PMID 38517198)
- the compound inhibits the reaction [FGFR3 protein results in increased cell chemotaxis], in Lung, Cell Line, Tumor (PMID 38517198)
- the compound results in decreased cell chemotaxis, in Lung, Cell Line, Tumor (PMID 38517198)
- the compound results in decreased cell growth, in Lung, Cell Line, Tumor (PMID 38517198)
- the compound results in decreased cell population proliferation, in Lung, Cell Line, Tumor (PMID 38517198)
- [the compound results in decreased cell population proliferation] which results in decreased expression of MKI67 protein, in Lung, Cell Line, Tumor (PMID 38517198)
- the compound results in decreased cellular metabolic process, in Lung, Cell Line, Tumor (PMID 38517198)
- the compound affects estrogen secretion, in Lung, Cell Line, Tumor (PMID 38517198)
- [the compound affects estrogen secretion] which results in decreased secretion of Estradiol, in Lung, Cell Line, Tumor (PMID 38517198)
- the compound inhibits the reaction [[FGFR3 protein affects estrogen secretion] which results in increased secretion of Estradiol], in Lung, Cell Line, Tumor (PMID 38517198)
- the compound results in decreased wound healing, spreading of cells, in Lung, Cell Line, Tumor (PMID 38517198)

Compound: glabrene (MeSH C439678)
